# Guanoxan Drug Metabolism (SMP0130901, PW132569)

Organism: Homo sapiens
Category: Metabolite Pathway / Metabolic

## Summary
Guanoxan is a drug that is not metabolized by the human body as determined by current research and biotransformer analysis. Guanoxan passes through the liver and is then excreted from the body mainly through the kidney.

## Proteins
Solute carrier organic anion transporter family member 1B1 (SLCO1B1, Q9Y6L6)

## Compounds and other labels in the diagram
Liver

## References
PMID 29126136, PMID 10358072, PMID 10601278, PMID 10644574